SER1 (SGD:S000005710)
GO-CAM causal activity model. Organism: Saccharomyces cerevisiae S288C.

Annotated activities:
- SER1 has O-phospho-L-serine:2-oxoglutarate transaminase activity [PMID 8017107]
- SER1 acts in L-serine biosynthetic process [PMID 1326413, PMID 8017107]
- SER1 acts in purine nucleobase biosynthetic process [PMID 10509016]
Other statements:
- SER1 (located in cytoplasm) [PMID 14562095]